Sevoflurane
Macaca mulatta, Comparative Toxicogenomics Database, MeSH D000077149

Sevoflurane results in increased expression of mRNA:
- ACACB, ACKR1, ADAMTS1, ALDH1A2, AQP3, CASP4, CCL3, CDCA8, CENPE, CHEK2, CSNK2B, DLL3, DNAH1, ESRRB, GOLGA6A, GTSE1, HOXD4, KLK8, MAMU-B, MCM7, NPAS4, RTD1B, S100A8, S100A9, SPAG5, SPP1, TK1 (PMID 26206149)
- MIR125A, MIR92B (PMID 33045284)

Sevoflurane results in decreased expression of mRNA:
- ADAMTS8, ARL4C, ATXN1L, CTXN3, DIO2, FHL2, GAD2, HIP1, INPP5F, KCNT2, MYH11, NEK2, NPM3, NPPA, PPFIBP1, PRKACB, PRR15, RAB23, RBM20, RPRML, SERPINA9, VEGFA, VWC2 (PMID 26206149)
- MIR1180, MIR1296 (PMID 33045284)

Sevoflurane results in increased expression of protein:
- CCL3, CXCL9, EGF (PMID 26206149)

Sevoflurane results in decreased expression of protein:
- SYP, YTHDF1 (PMID 33928466)

Effects on cell and tissue processes:
- Sevoflurane results in increased cell death, in Frontal Lobe, Neurons (PMID 33045284)
- Sevoflurane results in increased lipid oxidation, in Frontal Lobe (PMID 26206149)
- Sevoflurane affects memory (PMID 33928466)
- Sevoflurane results in decreased myelination, in Central Nervous System (PMID 33928466)
- Sevoflurane affects phosphatidylethanolamine metabolic process, in Frontal Lobe (PMID 26206149)
- Sevoflurane affects phosphatidylglycerol metabolic process, in Frontal Lobe (PMID 26206149)
- Sevoflurane affects phosphatidylserine metabolic process, in Frontal Lobe (PMID 26206149)
